EC 2.3.1.252: mycolipanoate synthase (BRENDA)
Reaction: a long-chain acyl-CoA + 3 (R)-methylmalonyl-CoA + 6 NADPH + 6 H+ + holo-[mycolipanoate synthase] = mycolipanoyl-[mycolipanoate synthase] + 4 CoA + 3 CO2 + 6 NADP+ + 3 H2O
Class: Transferases > Acyltransferases > Transferring groups other than aminoacyl groups
Synonyms: Pks2
MetaCyc pathways: polyacyltrehalose biosynthesis

Protein:
- Mycobacterium tuberculosis, Mycobacterium tuberculosis H37Rv [Walters 2006]
- msl3 (A0A089QRB9); Mycobacterium tuberculosis, Mycobacterium tuberculosis H37Rv [Goyal 2011, Dubey 2002]
- pks2 (P9WQE9); Mycobacterium tuberculosis, Mycobacterium tuberculosis ATCC 25618 [Sirakova 2001]

Natural substrates and products:
- a long-chain acyl-CoA + 3 (R)-methylmalonyl-CoA + 6 NADPH + 6 H+ + holo-[mycolipanoate synthase] -> mycolipanoyl-[mycolipanoate synthase] + 4 CoA + 3 CO2 + 6 NADP+ + 3 H2O; Mycobacterium tuberculosis, Mycobacterium tuberculosis ATCC 25618 [Sirakova 2001]

Substrates and products:
- a long-chain acyl-CoA + 3 (R)-methylmalonyl-CoA + 6 NADPH + 6 H+ + holo-[mycolipanoate synthase] -> mycolipanoyl-[mycolipanoate synthase] + 4 CoA + 3 CO2 + 6 NADP+ + 3 H2O (the mycobacterial enzyme accepts long-chain fatty acyl groups from their CoA esters and extends them by incorporation of three methylmalonyl (but not malonyl) residues, forming trimethyl-branched fatty-acids such as (2S,4S,6S)-2,4,6-trimethyltetracosanoate (C27-mycolipanoate). Since the enzyme lacks a thioesterase domain, the product remains bound to the enzyme and requires additional enzyme(s) for removal; product: mycolipanoic acid i.e. (2S,4S,6S)-2,4,6-trimethyl-very-long-chain fatty acid); Mycobacterium tuberculosis, Mycobacterium tuberculosis ATCC 25618 [Sirakova 2001]

Function:
- malfunction (Msl3 is disrupted using a phage mediated delivery system. Biochemical analysis shows that the msl3 mutant does not produce mycolipanoic acids and mycolipenic (phthienoic) acids, the major constituents of polyacyl trehaloses and thus lacks this cell wall lipid, but synthesizes all of the other classes of lipids. The absence of the major acyl chains that anchor the surface-exposed acyltrehaloses causes a novel growth morphology. The cells stick to each other, most probably via the intercellular interaction between the exposed hydrophobic cell surfaces, manifesting a bead-like growth morphology without affecting the overall growth rate); Mycobacterium tuberculosis [Dubey 2002]

Expression:
- up-regulated (phosphorylated PhoP directly stimulates transcription of the enzyme (45fold)); Mycobacterium tuberculosis [Goyal 2011]

Molecular weight:
- 220300 Da (calculated from sequence of pks3 and pks4. The genes originally designated pks3 and pks4 in Mycobacterium tuberculosis genome jointly constitute a single gene (msl3) encoding a 220000 Da protein); Mycobacterium tuberculosis [Dubey 2002]

Names used:
- Msl3; Mycobacterium tuberculosis [Goyal 2011, Walters 2006]
- Msl3 (gene name. The genes originally designated pks3 and pks4 in Mycobacterium tuberculosis genome jointly constitute a single gene (msl3) encoding a 220000 Da protein); Mycobacterium tuberculosis [Dubey 2002]
- Pks2; Mycobacterium tuberculosis [Sirakova 2001]
- pks3; Mycobacterium tuberculosis [Walters 2006]
- polyketide beta-ketoacyl synthase; Mycobacterium tuberculosis [Walters 2006]

References:
[Sirakova 2001] Sirakova, T.D.; Thirumala, A.K.; Dubey, V.S.; Sprecher, H.; Kolattukudy, P.E. The Mycobacterium tuberculosis pks2 gene encodes the synthase for the hepta- and octamethyl-branched fatty acids required for sulfolipid synthesis (2001), J. Biol. Chem., 276, 16833-16839.
[Goyal 2011] Goyal, R.; Das, A.K.; Singh, R.; Singh, P.K.; Korpole, S.; Sarkar, D. Phosphorylation of PhoP protein plays direct regulatory role in lipid biosynthesis of Mycobacterium tuberculosis (2011), J. Biol. Chem., 286, 45197-45208.
[Dubey 2002] Dubey, V.S.; Sirakova, T.D.; Kolattukudy, P.E. Disruption of msl3 abolishes the synthesis of mycolipanoic and mycolipenic acids required for polyacyltrehalose synthesis in Mycobacterium tuberculosis H37Rv and causes cell aggregation (2002), Mol. Microbiol., 45, 1451-1459.
[Walters 2006] Walters, S.B.; Dubnau, E.; Kolesnikova, I.; Laval, F.; Daffe, M.; Smith, I. The Mycobacterium tuberculosis PhoPR two-component system regulates genes essential for virulence and complex lipid biosynthesis (2006), Mol. Microbiol., 60, 312-330.